MNXR170942: reaction in the MetaNetX namespace

Reaction: (4S)-4-(5,5-dimethylcyclohex-1-en-1-yl)cyclohex-1-ene-1-carbaldehyde + reduced [NADPH--hemoprotein reductase] + O2 = oxidized [NADPH--hemoprotein reductase] + zealexin A1 + H2O
Not balanced or not checked.
Compounds:
- (4S)-4-(5,5-dimethylcyclohex-1-en-1-yl)cyclohex-1-ene-1-carbaldehyde (MNXM10158; chebi:141851), C15H22O, charge 0, SMILES CC1(C)CCC=C([C@@H]2CC=C(C=O)CC2)C1
- reduced [NADPH--hemoprotein reductase] (MNXM1090405; rheaG:11964)
- O2 (MNXM735438; chebi:15379), O2, charge 0, SMILES O=O
- oxidized [NADPH--hemoprotein reductase] (MNXM1090406; rheaG:11965)
- zealexin A1 (MNXM7886; chebi:141852), C15H21O2, charge -1, SMILES CC1(C)CCC=C([C@@H]2CC=C(C(=O)[O-])CC2)C1
- H2O (WATER; mnx:WATER), H2O, charge 0, SMILES [H]O[H]

The same reaction in each source database:
- Rhea 57556: (4S)-4-(5,5-dimethylcyclohex-1-en-1-yl)cyclohex-1-ene-1-carbaldehyde + reduced [NADPH--hemoprotein reductase] + O2 = zealexin A1 + oxidized [NADPH--hemoprotein reductase] + H2O + 2 H(+)
